rhodaneses Rdl1p and Rdl2p in thiosulfate utilization
GO-CAM causal activity model. Organism: Saccharomyces cerevisiae S288C.
Gene products: RDL1, RDL2

Activities:
1. thiosulfate-cyanide sulfurtransferase activity, enabled by RDL1 [direct assay: PMID 24981631]
   occurs in: mitochondrion [PMID 14576278, PMID 16823961, PMID 24769239]
   part of: sulfur compound metabolic process [PMID 30217845]
2. thiosulfate-cyanide sulfurtransferase activity, enabled by RDL2 [direct assay: PMID 19864628]
   occurs in: mitochondrion [PMID 14562095, PMID 14576278, PMID 16823961, PMID 24769239]
   part of: sulfur compound metabolic process [PMID 30217845]